Organism: Homo sapiens

Regulation collected from pathway and interaction resources:
- Signalling regulators without a cited paper, each inhibits [this complex]: CDKN1A, CDKN2A, CDKN2B [KEGG-MEDICUS]

Intercellular roles and location: intracellular

Target: CCND2+CDK4
Identifier: complex of P11802_P30279